Text mining of the figure suggests these Homo sapiens genes: IRS2, ACE2, ACE, UCP2, UCP1

Caption: A The MasR-induced expression of sirtuin1 results in increased expression of PPARɣ and enhanced intracellular signaling of insulin receptor through Akt activation. Sirtuin1 has an inhibitory effect on SREBP-1c expression through negative regulation of P53. In β-cells, sirtuin 1 inhibits UCP2 in which prevents the release of insulin. SREBP1 interferes with the effect of the insulin response element on the IRS2 promoter leading to suppression of the down-stream insulin signaling pathway. B In skeletal muscles, irisin is derived from FNDC5 under the stimulatory effect of MasR through the PGC1-α activation. It leads to overexpression of GLUT4 through activation of p38MAPK in insulin-sensitive tissues. Irisin also induces production of betatrophin which induces proliferation of β-cells. During COVID-19, the possible alteration of irisin production may induce inflammatory pathway through the activation of p-JNK and p-ERK. This will lead to overproduction of NF-κB, TNF-α, IL6, IL1β and MCP1 and disturbed insulin signaling
Paper: The COVID-19-diabetes mellitus molecular tetrahedron. Mehdi Mahmudpour, et al. Mol Biol Rep. 2022;49(5):4013-4024. PMC8784222, F3
Pathway figure: COVID-19-diabetes mellitus molecular tetrahedron
